hypothetical protein (PA4059)

Organism: Pseudomonas aeruginosa PAO1
Location: Cytoplasmic Membrane
General function: protein methylation
Specific function: protein methyltransferase activity

Gene Ontology:
Component: cytoplasm
Function: protein methyltransferase activity
Process: protein methylation